Relations of Homo sapiens PIGB in Comparative Toxicogenomics Database, through Pathway Commons

PIGB is affected by Arsenic [PMID 25304211]; all-trans-retinoic acid [PMID 33167477]; atrazine [PMID 22378314, 25929836]; benzo[a]pyrene [PMID 17879257, 27901495]; copper(II) sulfate [PMID 19549813]; cyclosporin A [PMID 20106945]; dicrotophos [PMID 28302478]; doxorubicin [PMID 29803840]; paracetamol [PMID 29067470]; potassium chromate [PMID 22714537]; sunitinib [PMID 31533062].